TFAM: pathway-derived functional interactions
Reactome functional interaction network. Organism: Homo sapiens.

- TFAM is acted on by [catalysis] PRKACA.
- TFAM is acted on by [expression control] CTCF, EGR1.
- TFAM is functionally linked, without direction, to [same complex, shared input] CLPP, CLPX, LONP1, POLRMT, TFB2M.